Pathway: molybdopterin biosynthesis
Organism: Burkholderia ambifaria (strain ATCC BAA-244 / DSM 16087 / CCUG 44356 / LMG 19182 / AMMD) (Burkholderia cepacia (strain AMMD))

Class: Cofactor biosynthesis

Member: Cyclic pyranopterin monophosphate synthase, gene moaC (Bamb_2685), UniProt Q0BC82, EC 4.6.1.17
  (8S)-3',8-cyclo-7,8-dihydroguanosine 5'-triphosphate = cyclic pyranopterin phosphate + diphosphate [RHEA:49580]
  Evidence for the pathway: by sequence model
